Pathway: molybdopterin biosynthesis
Organism: Methanococcus aeolicus (strain ATCC BAA-1280 / DSM 17508 / OCM 812 / Nankai-3)

Class: Cofactor biosynthesis

Member: Probable GTP 3',8-cyclase, gene moaA (Maeo_1476), UniProt A6UX30, EC 4.1.99.22
  GTP + AH2 + S-adenosyl-L-methionine = (8S)-3',8-cyclo-7,8-dihydroguanosine 5'-triphosphate + 5'-deoxyadenosine + L-methionine + A + H(+) [RHEA:49576]
  Cofactors: [4Fe-4S] cluster
  Function: Catalyzes the cyclization of GTP to (8S)-3',8-cyclo-7,8-dihydroguanosine 5'-triphosphate.
  Evidence for the pathway: by sequence model
